Drug: Safflower oil (USP)
KEGG drug D05783
Also called: Liposyn (TN)

Properties:
Source: Carthamus tinctorius

Efficacy:
Pharmaceutic aid (vehicle, oleaginous)

Classification:
Classification of Japanese OTC drugs > Agents for circulatory system and blood > 23 Arteriosclerosis drugs (incl. linoleate and lecithin based drugs)
Crude drugs > Dicot plants: asterids > Asteraceae (daisy family)

Cross-references:
CAS: 8001-23-8
PubChem: 47207444
» Japanese version   » Back
